A KEGG ortholog group

[Reactions catalysed]
- Methylglyoxal + NAD+ + H2O <=> Pyruvate + NADH + H+ (R00203)
- Glycolaldehyde + NAD+ + H2O <=> Glycolate + NADH + H+ (R01333)
- (S)-Lactaldehyde + NAD+ + H2O <=> (S)-Lactate + NADH + H+ (R01446)

[Pathways]
- Pyruvate metabolism (map00620)
- Glyoxylate and dicarboxylate metabolism (map00630)
- Metabolic pathways (map01100)
- Microbial metabolism in diverse environments (map01120)

[Functional classification]
- Enzymes > 1. Oxidoreductases > 1.2  Acting on the aldehyde or oxo group of donors > 1.2.1  With NAD+ or NADP+ as acceptor > 1.2.1.21  glycolaldehyde dehydrogenase
- Enzymes > 1. Oxidoreductases > 1.2  Acting on the aldehyde or oxo group of donors > 1.2.1  With NAD+ or NADP+ as acceptor > 1.2.1.22  lactaldehyde dehydrogenase

Name of this ortholog: lactaldehyde dehydrogenase / glycolaldehyde dehydrogenase
KEGG ortholog K07248
Symbol: aldA
EC: 1.2.1.22, 1.2.1.21

[Genes in model organisms]
- Escherichia coli K-12 MG1655: aldA

[Cross-references]
- COG: COG1012
- GO: 0008911 0050569

[References]
- Caballero E et al. Identification of lactaldehyde dehydrogenase and glycolaldehyde dehydrogenase as functions of the same protein in Escherichia coli. J Biol Chem 258:7788-92 (1983) PMID:6345530
